# Ellagic acid
KEGG compound C10788

Properties:
Formula: C14H6O8
Exact mass: 302.0063
Mol weight: 302.19

Reactions:
Punicalagin <=> Punicalin + Ellagic acid (R13523, EC 3.1.1.124)
Hexahydroxydiphenic acid <=> Ellagic acid + 2 H2O (R13525, EC 3.1.1.124)

Classification:
Phytochemical compounds > Others > Tannins and galloyl derivatives > Galloyl derivatives
Dietary phytochemicals [br08012.html] > Other phytochemicals

Cross-references:
CAS: 476-66-4
PubChem: 12971
ChEBI: 4775
KNApSAcK: C00011153
PDB-CCD: REF[PDBj]
J-GLOBAL: J5.977C
